Ginkgo biloba extract
organism not stated, Comparative Toxicogenomics Database, MeSH C063170

Ginkgo biloba extract results in decreased expression of mRNA:
- IGFBP3 (PMID 28943387)

Effects on cell and tissue processes:
- Ginkgo biloba extract results in increased positive regulation of reactive oxygen species biosynthetic process, in Cell-Free System (PMID 28943387)
